Heart morphogenesis enabled by myl2b Drer
GO-CAM causal activity model. Organism: Danio rerio.
Gene products: myl2b

Activities:
1. activity of myl2b [PMID 35993536]
   is causally upstream of or within heart morphogenesis [PMID 35993536]